Automatic matches of the figure's words to Homo sapiens gene names (unchecked): ATM, MDM2, MDM4

Caption: The level of stabilization and/or activation of p53 and the impact of phosphorylation are drug-dependent. (A) Doxorubicin induces DNA double strand breaks, resulting in activation of DNA damage response pathways, which includes ATM-dependent phosphorylation of p53, MDM2, and MDM4 and reduction in the levels of the latter protein due to degradation. The entire process results in robust p53 upregulation that transactivates genes inducing cell cycle arrest, feedback inhibition, programmed cell death (e.g., apoptosis), and adaptive immune response, which may possibly trigger immunogenic cell death (ICD). The robust increases in p21 also contribute to cell death by facilitating p53-dependent transrepression of anti-apoptotic genes. (B) MDM2 inhibitors, such as nutlin-3a, stabilize and partially activate p53, which modestly induces p21 for cell cycle arrest and MDM2 to increase the pool for feedback inhibition; there is general absence of phosphorylation of p53 and endogenous inhibitors, p53-dependent apoptosis, and adaptive immune response at the physiological drug concentrations
Paper: The Enigmatic Tumor Suppressor p53 Biomolecule: Its Role and Prognostic and Predictive Values in Cancer Therapy and Precision Medicine. Zahid Hussain Siddik, et al. Biomolecules. 2026 Jun;16(6). PMC13297438, F2
Pathway figure: Level of stabilization and/or activation of p53 and the impact of phosphorylation are drug-dependent
